MNXR184190: reaction in the MetaNetX namespace

Reaction: 1-(11Z-octadecenoyl)-sn-glycero-3-phosphate (MNXM162884) + O-(S-9Z-hexadecenoylpantetheine-4'-phosphoryl)-L-serine residue (MNXM5881) = 1-(11Z-octadecenoyl)-2-(9Z-hexadecenoyl)-sn-glycero-3-phosphate (MNXM164033) + ACP (MNXM740696)
Not balanced or not checked.
Compounds:
- 1-(11Z-octadecenoyl)-sn-glycero-3-phosphate (MNXM162884; slm:000020624), C21H39O7P, charge -2, SMILES CCCCCC/C=C\CCCCCCCCCC(=O)OC[C@@H](O)COP(=O)([O-])[O-]
- O-(S-9Z-hexadecenoylpantetheine-4'-phosphoryl)-L-serine residue (MNXM5881; chebi:83989), C30H53N3O9PS*2, charge -1, SMILES [*]N[C@@H](COP(=O)([O-])OCC(C)(C)[C@@H](O)C(=O)NCCC(=O)NCCSC(=O)CCCCCCC/C=C\CCCCCC)C([*])=O
- 1-(11Z-octadecenoyl)-2-(9Z-hexadecenoyl)-sn-glycero-3-phosphate (MNXM164033; slm:000021622), C37H67O8P, charge -2, SMILES CCCCCC/C=C\CCCCCCCCCC(=O)OC[C@H](COP(=O)([O-])[O-])OC(=O)CCCCCCC/C=C\CCCCCC
- ACP (MNXM740696; seedM:cpd11493)

The same reaction in each source database:
- ModelSEED rxn41685: Palmitoleoyl-ACPs + (Z)-11-octadecenoic acylglycerol 3-phosphate = ACP + 1-(11Z-octadecenoyl)-2-(9Z-hexadecenoyl)-sn-glycerol-3-phosphate
